Organism: Homo sapiens
Assembly: Heterodimer

Components:
- CDK5 (Cyclin-dependent kinase 5, UniProt Q00535), 1 copy
- CDK5R2 (Cyclin-dependent kinase 5 activator 2, UniProt Q13319), 1 copy

EC: 2.7.11.1
Rhea reactions: RHEA:17989, RHEA:46608
Evidence: biological system reconstruction evidence based on paralogy evidence used in manual assertion (ECO:0005546)
References: PMID 18507738

Complex: Cyclin-dependent protein kinase 5 holoenzyme complex, p39 variant
Complex Portal accession: CPX-3141
Also called: CDK5-p39 complex; cyclin-dependent kinase 5 complex; Cyclin-dependent kinase 5/CDK5 activator 1; CDK5-CD5R2 complex

A proline-directed serine/threonine kinase complex that functions in neuronal activities unrelated to cell-cycle progression, including neuronal migration during the development of the central nervous system, dendritic spine morphogenesis, cortical lamination, fasciculation of axon fibres, synaptic activity, neuronal survival, and neuronal cell death in post-mitotic neurons. Phosphorylates cytoskeletal proteins. Predominantly found at the cytoplasmic side of the plasma membrane. Closely related to CDK5-p35 complex (CPX-2201). Unlike most CDKs, CDK5 is directly activated by the specific activators CDK5R1 (Q15078) and CDK5R2 (Q13319). Although cyclin I (Q14094) appears to be involved in the activation of CDK5 in the anti-apoptotic pathway (PMID:19729834) direct binding assays have yet to be published. A proteolytic variant p29-CDK5 akin to p25-CDK5 (CPX-3142) may also exist but experimental evidence is scarce.

Properties: Myristoylation on Gly2 regulates the membrane association of p39 and the N-terminal lysine cluster controls its trafficking to the plasma membrane. When p39 is not myristoylated, the Lys clusters appeared to function as nuclear localization signal (NLS).

Gene Ontology: protein kinase 5 complex (GO:0016533); cyclin-dependent protein serine/threonine kinase activity (GO:0004693); cyclin-dependent protein kinase holoenzyme complex (GO:0000307)